Ilp6
Organism: Drosophila melanogaster
Protein name: Insulin-like peptide 6

Receptors in cell-cell communication lists:
1. InR (Insulin-like receptor): listed by FlyPhoneDB, FlyPhoneDB2; INSULIN signaling pathway; high rank; annotation
2. ItgaPS4 (Integrin alpha-PS4): listed by FlyPhoneDB2; other; low rank; prediction
3. Nct (Nicastrin): listed by FlyPhoneDB2; other; low rank; prediction
4. Nepl13: listed by FlyPhoneDB2; other; low rank; prediction
5. SiaT: listed by FlyPhoneDB2; other; low rank; prediction
6. fng (Fringe glycosyltransferase): listed by FlyPhoneDB2; other; low rank; prediction
7. loj: listed by FlyPhoneDB2; other; low rank; prediction
8. stj: listed by FlyPhoneDB2; other; low rank; prediction